# ThiR regulon

Organism: Sulfolobus tokodaii str. 7
Source: RegPrecise 3
Regulator type: Transcription factor
Regulation mode: repressor
Size: 2 genes in 2 operons
Method: comparative genomics reconstruction; positions are relative to the first gene's start codon

Regulated operons:
- thiT. Site: CATATAAGTAGGTTTATAAG at -42 (score 5.6). Genes: thiT (ST1132): Predicted thiamin transporter ThiT.
- thi4. Site: TATATTAGCTAGTTTATAAT at -31 (score 5.4). Genes: thi4 (ST0361): Thiazole biosynthetic enzyme Thi4.

Biological process: Thiamine transport; Thiamine biosynthesis
Effector: Thiamine phosphate
Regulator family: [Other]
Regulator locus tag: ST0179
Regulog: ThiR - Sulfolobales
